EC 6.3.4.4: adenylosuccinate synthase (BRENDA) (part 3 of 5)
Reaction: GTP + IMP + L-aspartate = GDP + phosphate + N6-(1,2-dicarboxyethyl)-AMP

KM:
- effect of metal ions on Km-values; Escherichia coli [Kang 1995]
- 0.004 mM for L-Asp (22°C, cosubstrate: 2'-dIMP); Mus musculus [Iancu 2006]
- 0.004-0.38 mM for GTP (muscle enzyme); Rattus norvegicus [Stayton 1983]
- 0.0044 mM for GTP (pH 7.7, 30°C); Bacillus subtilis [Nomura 2014]
- 0.0048 mM for GTP (pH 7.5, 37°C); Plasmodium falciparum [Jayalakshmi 2002]
- 0.009 mM for GTP (pH 6.7, 22°C, AdSS1-Tr); Mus musculus [Borza 2003]
- 0.009 mM for IMP (pH 6.7, 22°C, AdSS2-Tr); Mus musculus [Borza 2003]
- 0.0091 mM for GTP (isoform AdSS1, pH 7.7, 30°C); Oryza sativa [Nomura 2014]
- 0.01 mM for GTP; Oryctolagus cuniculus, Escherichia coli [Muirhead 1974, Honzatko 1999a]
- 0.01 mM for GTP (Asp, mutant R305L); Escherichia coli [Wang 1995]
- 0.01 mM for GTP (isoform AdSS2, pH 7.7, 30°C); Oryza sativa [Nomura 2014]
- 0.01 mM for L-aspartate; Escherichia coli [Honzatko 1999a]
- 0.01-0.012 mM for GTP; Oryctolagus cuniculus [Stayton 1983]
- 0.01-0.048 mM for GTP; Escherichia coli [Stayton 1983]
- 0.011 mM for GTP; Sus scrofa [Stayton 1983]
- 0.011 mM for GTP (pH 5.6, 25°C, wild-type); Escherichia coli [Wang 1998]
- 0.012 mM for GTP (IMP); Leishmania donovani [Stayton 1983, Spector 1979]
- 0.012 mM for GTP (muscle enzyme); Gallus gallus [Stayton 1983]
- 0.012 mM for GTP (pH 6.7, 22°C, AdSS1); Mus musculus [Borza 2003]
- 0.012 mM for GTP (pH 7.2, 22°C); Mus musculus [Iancu 2001]
- 0.012 mM for IMP (pH 6.7, 22°C, AdSS2); Mus musculus [Borza 2003]
- 0.013 mM for GTP (pH 6.7, 22°C, AdSS2-Tr); Mus musculus [Borza 2003]
- 0.013 mM for IMP; Azotobacter vinelandii [Stayton 1983]
- 0.013 mM for L-Asp (22°C, cosubstrate: 2'-dIMP); Escherichia coli [Iancu 2006]
- 0.015 mM for GTP; Azotobacter vinelandii [Stayton 1983]
- 0.015 mM for GTP (22°C, cosubstrate: 2'-dIMP); Mus musculus [Iancu 2006]
- 0.015 mM for GTP (pH 6.7, 22°C, AdSS2); Mus musculus [Borza 2003]
- 0.015-0.13 mM for GTP (liver acidic type L isozyme); Rattus norvegicus [Stayton 1983]
- 0.0152 mM for IMP (mutant enzyme C328S, in 30 mM sodium phosphate, pH 7.4 and at 25°C); Plasmodium falciparum [Mehrotra 2012]
- 0.016 mM for GTP; Zea mays [Walters 1997]
- 0.0167 mM for IMP (wild-type, pH 7.0, 37°C); Plasmodium falciparum [Mehrotra 2010]
- 0.0168 mM for IMP (wild type enzyme, in 30 mM sodium phosphate, pH 7.4 and at 25°C); Plasmodium falciparum [Mehrotra 2012]
- 0.017 mM for GTP (liver enzyme); Gallus gallus [Stayton 1983]
- 0.017 mM for IMP (pH 7.7, 25°C, mutant V273A); Escherichia coli [Gorrell 2002]
- 0.0172 mM for GTP (mutant enzyme C328S/C368S, in 30 mM sodium phosphate, pH 7.4 and at 25°C); Plasmodium falciparum [Mehrotra 2012]
- 0.018 mM for GTP (heart enzyme); Rattus norvegicus [Stayton 1983]
- 0.0184 mM for GTP (pH 7.5); Plasmodium falciparum [Raman 2004]
- 0.019 mM for IMP (pH 7.7, 25°C, mutant T300A); Escherichia coli [Gorrell 2002]
- 0.0198 mM for IMP (mutant enzyme C328S/C368S, in 30 mM sodium phosphate, pH 7.4 and at 25°C); Plasmodium falciparum [Mehrotra 2012]
- 0.02 mM for GTP; Schizosaccharomyces pombe [Stayton 1983]
- 0.02 mM for GTP (Asp, liver enzyme); Gallus gallus [Stayton 1983]
- 0.02 mM for GTP (IMP, liver enzyme); Gallus gallus [Stayton 1983]
- 0.02 mM for IMP; Escherichia coli [Honzatko 1999a]
- 0.02-0.2 mM for IMP; Escherichia coli [Stayton 1983]
- 0.0201 mM for GTP (mutant R303L); Escherichia coli [Wang 1995]
- 0.0205 mM for IMP (wild-type, pH 7.0, 25°C); Plasmodium falciparum [Mehrotra 2010]
- 0.0206 mM for GTP (mutant enzyme C368S, in 30 mM sodium phosphate, pH 7.4 and at 25°C); Plasmodium falciparum [Mehrotra 2012]
- 0.021 mM for GTP (22°C, cosubstrate: 2'-dIMP); Escherichia coli [Iancu 2006]
- 0.021 mM for GTP (pH 7.7, 25°C, mutant V273N); Escherichia coli [Gorrell 2002]
- 0.021 mM for IMP (IMP); Zea mays [Walters 1997]
- 0.021 mM for IMP (wild-type); Escherichia coli [Kang 1994a, Kang 1997]
- 0.0216 mM for IMP (mutant K62L, pH 7.0, 37°C); Plasmodium falciparum [Mehrotra 2010]
- 0.022 mM for GTP (wild-type); Escherichia coli [Kang 1994a, Kang 1997, Dong 1991, Kang 1994b]
- 0.0228 mM for IMP (pH 7.5, 37°C); Plasmodium falciparum [Jayalakshmi 2002]
- 0.023 mM for GTP; Dictyostelium discoideum [Jahngen 1984]
- 0.023 mM for GTP (GTP, mutant K16Q); Escherichia coli [Kang 1997]
- 0.023 mM for IMP (pH 7.5); Plasmodium falciparum [Raman 2004]
- 0.024 mM for IMP (pH 7.7, 25°C, mutant V273N); Escherichia coli [Gorrell 2002]
- 0.024 mM for IMP (wild-type); Escherichia coli [Dong 1991]
- 0.0248 mM for GTP (wild type enzyme, in 30 mM sodium phosphate, pH 7.4 and at 25°C); Plasmodium falciparum [Mehrotra 2012]
- 0.0248 mM for GTP (wild-type, pH 7.0, 37°C); Plasmodium falciparum [Mehrotra 2010]
- 0.0248 mM for IMP (mutant enzyme C368S, in 30 mM sodium phosphate, pH 7.4 and at 25°C); Plasmodium falciparum [Mehrotra 2012]
- 0.025 mM for GTP (mutant G15V); Escherichia coli [Kang 1994a]
- 0.0251 mM for GTP (mutant enzyme C328D, in 30 mM sodium phosphate, pH 7.4 and at 25°C); Plasmodium falciparum [Mehrotra 2012]
- 0.026 mM for GTP (22°C, cosubstrate: IMP); Escherichia coli [Iancu 2006]
- 0.026 mM for GTP (pH 7.7, 25°C, wild-type); Escherichia coli [Wang 1998, Gorrell 2002]
- 0.026 mM for GTP (wild-type); Escherichia coli [Moe 1996, Wang 1995]
- 0.0265 mM for GTP (mutant R304L); Escherichia coli [Wang 1995]
- 0.027 mM for GTP (mutant N429V, pH 7.0, 37°C); Plasmodium falciparum [Mehrotra 2010]
- 0.027 mM for GTP (wild-type, pH 7.0, 25°C); Plasmodium falciparum [Mehrotra 2010]
- 0.0276 mM for IMP (mutant enzyme C328D, in 30 mM sodium phosphate, pH 7.4 and at 25°C); Plasmodium falciparum [Mehrotra 2012]
- 0.0278 mM for GTP (mutant R155L, pH 7.0, 25°C); Plasmodium falciparum [Mehrotra 2010]
- 0.0278 mM for IMP (wild-type); Escherichia coli [Wang 1995]
- 0.028 mM for IMP (22°C); Escherichia coli [Iancu 2006]
- 0.028 mM for IMP (pH 7.7, 25°C, wild-type); Escherichia coli [Gorrell 2002]
- 0.028 mM for IMP (pH 7.7, 25°C, wild-type and mutant N38E); Escherichia coli [Wang 1998]
- 0.0285 mM for IMP (mutant T307V, pH 7.0, 37°C); Plasmodium falciparum [Mehrotra 2010]
- 0.0286 mM for XTP (mutant D333E); Escherichia coli [Kang 1994b]
- 0.0292 mM for IMP (mutant enzyme C368D/C368D, in 30 mM sodium phosphate, pH 7.4 and at 25°C); Plasmodium falciparum [Mehrotra 2012]
- 0.0296 mM for IMP (mutant R304L); Escherichia coli [Wang 1995]
- 0.03 mM for Asp; Escherichia coli [Stayton 1983]
- 0.03 mM for Asp (IMP); Dictyostelium discoideum [Wiesmuller 1991]
- 0.03 mM for Asp (IMP, wild-type); Escherichia coli [Moe 1996]
- 0.03 mM for Asp (muscle enzyme); Gallus gallus [Stayton 1983]
- 0.03 mM for GTP (pH 7.7, 30°C); Escherichia coli [Nomura 2014]
- 0.03-0.32 mM for IMP (liver acidic type L isozyme); Rattus norvegicus [Stayton 1983]
- 0.0305 mM for IMP (mutant R305L); Escherichia coli [Wang 1995]
- 0.0306 mM for GTP (mutant R305L); Escherichia coli [Wang 1995]
- 0.031 mM for GTP; Homo sapiens [Van der Weyden 1974]
- 0.031 mM for GTP (GTP, mutant E14A); Escherichia coli [Kang 1997]
- 0.031 mM for GTP (pH 7.7, 25°C, mutant V273A); Escherichia coli [Gorrell 2002]
- 0.031-0.072 mM for GTP; Homo sapiens [Stayton 1983]
- 0.033 mM for IMP (pH 7.7, 25°C, mutant T300V); Escherichia coli [Gorrell 2002]
- 0.0331 mM for XTP (mutant D333N); Escherichia coli [Kang 1994b]
- 0.034 mM for IMP; Azotobacter vinelandii [Stayton 1983]
- 0.0347 mM for GTP (mutant T307V, pH 7.0, 37°C); Plasmodium falciparum [Mehrotra 2010]
- 0.035 mM for GTP; Dictyostelium discoideum [Wiesmuller 1991]
- 0.035 mM for GTP (GTP, mutant R131L); Escherichia coli [Kang 1997]
- 0.035 mM for GTP (IMP, mutant G15V); Escherichia coli [Kang 1994a]
- 0.035 mM for GTP (IMP, mutant R131L); Escherichia coli [Kang 1997]
- 0.0352 mM for IMP (mutant R303L); Escherichia coli [Wang 1995]
- 0.0358 mM for GTP (mutant enzyme C368D/C368D, in 30 mM sodium phosphate, pH 7.4 and at 25°C); Plasmodium falciparum [Mehrotra 2012]
- 0.036 mM for IMP; Dictyostelium discoideum [Jahngen 1984]
- 0.037 mM for IMP; Homo sapiens [Van der Weyden 1974]
- 0.037-0.07 mM for IMP; Schizosaccharomyces pombe [Stayton 1983]
- 0.038 mM for GTP; Escherichia coli [Bass 1987]
- 0.0386 mM for GTP (mutant R155K, pH 7.0, 25°C); Plasmodium falciparum [Mehrotra 2010]
- 0.04 mM for IMP (mutant H41N); Escherichia coli [Kang 1997]
- 0.041 mM for 2'-dIMP (22°C); Escherichia coli [Iancu 2006]
- 0.041 mM for GTP (pH 7.7, 25°C, mutant N38A); Escherichia coli [Wang 1998]
- 0.041 mM for IMP (mutant K331L); Escherichia coli [Kang 1994a]
- 0.0426 mM for GTP (pH 6.0, 70°C); Methanocaldococcus jannaschii [Mehrotra 2007]
- 0.043 mM for IMP (pH 6.7, 22°C, AdSS1-Tr); Mus musculus [Borza 2003]
- 0.043 mM for IMP (pH 7.7, 25°C, mutant V273T); Escherichia coli [Gorrell 2002]
- 0.044 mM for GTP (mutant enzyme C328S, in 30 mM sodium phosphate, pH 7.4 and at 25°C); Plasmodium falciparum [Mehrotra 2012]
- 0.045 mM for GTP (pH 7.7, 25°C, mutant V273T); Escherichia coli [Gorrell 2002]
- 0.045 mM for IMP (pH 6.7, 22°C, AdSS1); Mus musculus [Borza 2003]
- 0.045 mM for IMP (pH 7.2, 22°C); Mus musculus [Iancu 2001]
- 0.0465 mM for GTP (mutant K62L, pH 7.0, 37°C); Plasmodium falciparum [Mehrotra 2010]
- 0.047 mM for IMP; Escherichia coli [Stayton 1983]
- 0.047 mM for IMP (IMP, mutant K331R); Escherichia coli [Kang 1994a]
- 0.048 mM for IMP (pH 7.7, 25°C, mutant D21A); Escherichia coli [Wang 1998]
- 0.049 mM for IMP (pH 7.7, 25°C, mutant N38A); Escherichia coli [Wang 1998]
- 0.0497 mM for IMP (mutant N429V, pH 7.0, 37°C); Plasmodium falciparum [Mehrotra 2010]
- 0.05 mM for 8-azaIMP; Leishmania donovani [Spector 1979]
- 0.0505 mM for IMP (IMP, mutant Q224E); Escherichia coli [Wang 1997b]
- 0.0505 mM for IMP (mutant K16Q); Escherichia coli [Kang 1997]
- 0.052 mM for GTP (pH 7.7, 25°C, mutant D21A); Escherichia coli [Wang 1998]
- 0.0535 mM for GTP (wild-type); Escherichia coli [Wang 1997b]
- 0.054 mM for GTP (pH 7.7, 25°C, mutant N38E); Escherichia coli [Wang 1998]
- 0.054 mM for GTP (pH 7.7, 25°C, mutant T128A); Escherichia coli [Gorrell 2002]
- 0.054 mM for IMP; Escherichia coli [Bass 1987]
- 0.054 mM for IMP (XTP, mutant D333Q); Escherichia coli [Kang 1994b]
- 0.055 mM for IMP (mutant E14A); Escherichia coli [Kang 1997]
- 0.056 mM for GTP (pH 7.7, 25°C, mutant T300V); Escherichia coli [Gorrell 2002]
- 0.057 mM for Asp (mutant R303L); Escherichia coli [Wang 1995]
- 0.057 mM for GTP (pH 7.7, 25°C, mutant T301A, hydroxylamine as substrate); Escherichia coli [Gorrell 2002]
- 0.058 mM for 2'-dIMP (22°C); Mus musculus [Iancu 2006]
- 0.0596 mM for IMP (wild-type); Escherichia coli [Poland 1996b]
- 0.06 mM for GTP (pH 8.0, 25°C, native enzyme); Saccharomyces cerevisiae [Lipps 1999]
- 0.0605 mM for GTP (mutant Q224M); Escherichia coli [Wang 1997b]
- 0.0657 mM for Asp (mutant R303L); Escherichia coli [Wang 1995]
- 0.066 mM for IMP (pH 7.7, 25°C, wild-type, hydroxylamine as substrate); Escherichia coli [Gorrell 2002]
- 0.0689 mM for GTP (mutant Q224E); Escherichia coli [Wang 1997b]
- 0.07 mM for GTP; Rattus norvegicus [Matsuda 1980]
- 0.07 mM for IMP (pH 5.6, 25°C, wild-type); Escherichia coli [Wang 1998]
- 0.073 mM for GTP; Azotobacter vinelandii [Stayton 1983]
- 0.074 mM for GTP (pH 7.7, 25°C, mutant V273T, hydroxylamine as substrate); Escherichia coli [Gorrell 2002]
- 0.0755 mM for IMP (pH 6.0, 70°C); Methanocaldococcus jannaschii [Mehrotra 2007]
- 0.077 mM for IMP (pH 7.7, 25°C, mutant V273T, hydroxylamine as substrate); Escherichia coli [Gorrell 2002]
- 0.0798 mM for IMP (mutant Q34E); Escherichia coli [Wang 1997b]
- 0.081 mM for GTP (pH 8.0, 25°C, recombinant enzyme); Saccharomyces cerevisiae [Lipps 1999]
- 0.0825 mM for IMP (mutant S240A); Escherichia coli [Wang 1997b]
- 0.0839 mM for GTP (mutant L228A); Escherichia coli [Wang 1997b]
- 0.09 mM for GTP (IMP); Triticum aestivum [Stayton 1983]
- 0.09 mM for GTP (liver basic type L isozyme); Rattus norvegicus [Stayton 1983, Matsuda 1977]
- 0.107-0.2 mM for IMP; Oryctolagus cuniculus [Stayton 1983]
- 0.113 mM for IMP (pH 7.7, 25°C, mutant V273N, hydroxylamine as substrate); Escherichia coli [Gorrell 2002]
- 0.115 mM for Asp (GTP, mutant S240A); Escherichia coli [Wang 1997b]
- 0.115 mM for Asp (mutant R147L); Escherichia coli [Dong 1991]
- 0.116 mM for GTP (pH 5.6, 25°C, mutant N38D); Escherichia coli [Wang 1998]
- 0.118 mM for IMP (mutant R147L); Escherichia coli [Dong 1991]
- 0.12 mM for GTP (skeletal muscle); Rattus norvegicus [Matsuda 1977]
- 0.123 mM for IMP (pH 7.7, 25°C, mutant T42A); Escherichia coli [Wang 1998]
- 0.126 mM for GTP (mutant H41N); Escherichia coli [Kang 1997]
- 0.13 mM for GTP (liver basic type L isozyme); Rattus norvegicus [Matsuda 1977]
- 0.13 mM for GTP (pH 7.7, 25°C, mutant H41N); Escherichia coli [Wang 1998]
- 0.133 mM for GTP (mutant R147L); Escherichia coli [Dong 1991]
- 0.137 mM for IMP (mutant L228A); Escherichia coli [Wang 1997b]
- 0.14 mM for GTP (mutant D333E); Escherichia coli [Kang 1994b]
- 0.14 mM for GTP (pH 7.7, 25°C, mutant V273A, hydroxylamine as substrate); Escherichia coli [Gorrell 2002]
- 0.14 mM for IMP (pH 7.7, 25°C, mutant V273A, hydroxylamine as substrate); Escherichia coli [Gorrell 2002]
- 0.14 mM for L-aspartate (pH 6.7, 22°C, AdSS1); Mus musculus [Borza 2003]
- 0.14 mM for L-aspartate (pH 7.2, 22°C); Mus musculus [Iancu 2001]
- 0.15 mM for L-aspartate (pH 6.7, 22°C, AdSS1-Tr); Mus musculus [Borza 2003]
- 0.16 mM for GTP; Saccharomyces cerevisiae [Ryzhova 1998]
- 0.167 mM for IMP (heart enzyme); Rattus norvegicus [Stayton 1983]
- 0.17 mM for aspartate (pH 7.7, 25°C, mutant D21A); Escherichia coli [Wang 1998]
- 0.17 mM for GTP (pH 7.7, 25°C, mutant T300A); Escherichia coli [Gorrell 2002]
- 0.17 mM for L-aspartate (pH 7.7, 25°C, mutant T128A); Escherichia coli [Gorrell 2002]
- 0.171 mM for IMP (muscle enzyme); Gallus gallus [Stayton 1983]
- 0.18 mM for GTP (pH 7.7, 25°C, mutant V273N, hydroxylamine as substrate); Escherichia coli [Gorrell 2002]
- 0.19 mM for GTP (pH 7.7, 25°C, wild-type, hydroxylamine as substrate); Escherichia coli [Gorrell 2002]
- 0.191 mM for Asp (wild-type); Escherichia coli [Dong 1991]
- 0.193 mM for GTP (mutant D333N); Escherichia coli [Kang 1994b]
- 0.2 mM for IMP; Oryctolagus cuniculus, Schizosaccharomyces pombe [Stayton 1983]
- 0.2 mM for IMP (pH 7.7, 25°C, mutant R419L); Escherichia coli [Wang 1998]
- 0.2 mM for IMP (pH 8.0, 25°C, recombinant enzyme); Saccharomyces cerevisiae [Lipps 1999]
- 0.2-0.7 mM for IMP (muscle enzyme); Rattus norvegicus [Stayton 1983]
- 0.23 mM for Asp; Escherichia coli, Sus scrofa [Stayton 1983]
- 0.23 mM for Asp (Asp, wild-type); Escherichia coli [Moe 1996, Wang 1995]
- 0.23 mM for aspartate (pH 7.7, 25°C, wild-type); Escherichia coli [Wang 1998]
- 0.23 mM for L-Asp (22°C, cosubstrate: dIMP); Escherichia coli [Iancu 2006]
- 0.23 mM for L-aspartate (pH 7.7, 25°C, wild-type); Escherichia coli [Gorrell 2002]
- 0.24 mM for aspartate (pH 7.7, 25°C, mutant N38E); Escherichia coli [Wang 1998]
- 0.24 mM for L-aspartate (pH 7.7, 25°C, mutant T129A); Escherichia coli [Gorrell 2002]
- 0.25 mM for Asp (L-Asp); Rattus norvegicus [Ogawa 1977]
- 0.25 mM for Asp (skeletal muscle); Rattus norvegicus [Matsuda 1977]
- 0.25 mM for GTP (pH 7.7, 25°C, mutant R419L); Escherichia coli [Wang 1998]
- 0.25-0.36 mM for Asp (muscle enzyme); Rattus norvegicus [Stayton 1983]
- 0.26 mM for arabinosylIMP; Leishmania donovani [Spector 1979]
- 0.26 mM for arabinosylIMP (2'-dIMP); Oryctolagus cuniculus [Spector 1976]
- 0.269 mM for GTP (mutant R143L); Escherichia coli [Moe 1996]
- 0.27 mM for GTP (pH 7.7, 25°C, mutant N38D); Escherichia coli [Wang 1998]
- 0.28 mM for Asp (wild-type); Escherichia coli [Kang 1994a, Kang 1997]
- 0.28 mM for GTP (pH 7.7, 25°C, mutant T42A); Escherichia coli [Wang 1998]
- 0.29-0.3 mM for Asp; Oryctolagus cuniculus [Stayton 1983]
- 0.3 mM for Asp; Oryctolagus cuniculus [Muirhead 1974]
- 0.3 mM for aspartate (pH 7.7, 25°C, mutant N38A); Escherichia coli [Wang 1998]
- 0.3 mM for IMP (pH 8.0, 25°C, native enzyme); Saccharomyces cerevisiae [Lipps 1999]
- 0.308 mM for Asp; Escherichia coli [Stayton 1983]
- 0.308 mM for Asp (Asp, mutant K16Q); Escherichia coli [Kang 1997]
- 0.308 mM for Asp (heart enzyme); Rattus norvegicus [Stayton 1983]
- 0.31 mM for IMP (pH 7.7, 25°C, mutant T128A); Escherichia coli [Gorrell 2002]
- 0.31 mM for L-Asp (wild-type, pH 7.0, 37°C); Plasmodium falciparum [Mehrotra 2010]
- 0.316 mM for IMP (mutant Q224M); Escherichia coli [Wang 1997b]
- 0.32 mM for IMP (Asp, mutant Q224E); Escherichia coli [Wang 1997b]
- 0.32 mM for IMP (liver basic type L isozyme); Rattus norvegicus [Matsuda 1977]
- 0.32 mM for IMP (pH 7.7, 25°C, mutant T301A, hydroxylamine as substrate); Escherichia coli [Gorrell 2002]
- 0.33 mM for Asp; Oryctolagus cuniculus [Stayton 1983]
- 0.33 mM for Asp (IMP); Oryctolagus cuniculus [Spector 1976]
- 0.33 mM for Asp (liver basic type L isozyme); Rattus norvegicus [Stayton 1983, Matsuda 1977]
- 0.334 mM for GTP (mutant D33Q); Escherichia coli [Kang 1994b]
- 0.335 mM for Asp; Zea mays [Walters 1997]
- 0.34 mM for allopurinol ribonucleotide; Leishmania donovani [Spector 1979]
- 0.34 mM for allopurinol ribonucleotide (Asp, mutant R143L); Escherichia coli [Moe 1996]
- 0.34 mM for aspartate (pH 7.7, 25°C, mutant R419L); Escherichia coli [Wang 1998]
- 0.35 mM for Asp (Asp, wild-type, and mutant Q224M); Escherichia coli [Wang 1997b]
- 0.35 mM for Asp (mutant G15V); Escherichia coli [Kang 1994a]
- 0.36-1.47 mM for Asp (acidic liver type L isozym); Rattus norvegicus [Stayton 1983]
- 0.37 mM for L-Asp (wild-type, pH 7.0, 25°C); Plasmodium falciparum [Mehrotra 2010]
- 0.38 mM for Asp (GTP); Rattus norvegicus [Ogawa 1977]
- 0.38 mM for Asp (mutant S240A); Escherichia coli [Wang 1997b]
- 0.388 mM for XTP (wild-type); Escherichia coli [Kang 1994b]
- 0.4 mM for IMP (pH 7.7, 25°C, mutant H41N); Escherichia coli [Wang 1998]
- 0.41 mM for IMP; Rattus norvegicus [Matsuda 1980]
- 0.43 mM for Asp; Triticum aestivum, Leishmania donovani [Stayton 1983]
- 0.44 mM for Asp; Dictyostelium discoideum [Wiesmuller 1991]
- 0.44 mM for Asp (GTP, mutant K331R); Escherichia coli [Kang 1994a]
- 0.48 mM for 2'-dIMP; Leishmania donovani [Spector 1979]
- 0.48 mM for L-Asp (mutant R155K, pH 7.0, 25°C); Plasmodium falciparum [Mehrotra 2010]
- 0.49 mM for L-Asp (mutant enzyme C328S/C368S, in 30 mM sodium phosphate, pH 7.4 and at 25°C); Plasmodium falciparum [Mehrotra 2012]
- 0.5 mM for Asp; Azotobacter vinelandii [Stayton 1983]
- 0.5 mM for aspartate (pH 5.6, 25°C, mutant N38D); Escherichia coli [Wang 1998]
- 0.52 mM for Asp (mutant Q34E); Escherichia coli [Wang 1997b]
- 0.557 mM for IMP (mutant R155K, pH 7.0, 25°C); Plasmodium falciparum [Mehrotra 2010]
- 0.57 mM for L-Asp (mutant N429V, pH 7.0, 37°C); Plasmodium falciparum [Mehrotra 2010]
- 0.6 mM for GTP (mutant K331L); Escherichia coli [Kang 1994a]
- 0.68 mM for Asp; Bacillus subtilis [Stayton 1983]
- 0.69 mM for IMP (liver basic isozyme); Rattus norvegicus [Stayton 1983]
- 0.7 mM for IMP (skeletal muscle); Rattus norvegicus [Stayton 1983, Ogawa 1977]
- 0.714 mM for Asp; Dictyostelium discoideum [Jahngen 1984]
- 0.78 mM for L-Asp (mutant K62L, pH 7.0, 37°C); Plasmodium falciparum [Mehrotra 2010]
- 0.82 mM for L-aspartate (pH 7.7, 25°C, mutant T300V); Escherichia coli [Gorrell 2002]
- 0.85 mM for beta-D-arabinosylIMP; Oryctolagus cuniculus [Spector 1976]
- 0.89 mM for IMP (pH 7.7, 25°C, mutant T129A); Escherichia coli [Gorrell 2002]
- 0.9 mM for aspartate (pH 5.6, 25°C, wild-type); Escherichia coli [Wang 1998]
- 0.95 mM for Asp; Homo sapiens [Van der Weyden 1974]
- 0.95 mM for L-aspartate (pH 6.7, 22°C, AdSS2); Mus musculus [Borza 2003]
- 0.95-1.16 mM for Asp; Homo sapiens [Stayton 1983]
- 0.98 mM for L-Asp; Escherichia coli, Rattus norvegicus [Bass 1987, Matsuda 1980]
- 1 mM for L-aspartate (pH 8.0, 25°C, native enzyme); Saccharomyces cerevisiae [Lipps 1999]
- 1.03 mM for L-aspartate (pH 6.7, 22°C, AdSS2-Tr); Mus musculus [Borza 2003]
- 1.06 mM for Asp (mutant L228A); Escherichia coli [Wang 1997b]
- 1.07 mM for ITP (mutant D333Q); Escherichia coli [Kang 1994b]
- 1.079 mM for L-aspartate (pH 6.0, 70°C); Methanocaldococcus jannaschii [Mehrotra 2007]
- 1.1 mM for L-Asp (mutant T307V, pH 7.0, 37°C); Plasmodium falciparum [Mehrotra 2010]
- 1.27 mM for UTP (mutant D333N); Escherichia coli [Kang 1994b]
- 1.32 mM for L-Asp (mutant R155L, pH 7.0, 25°C); Plasmodium falciparum [Mehrotra 2010]
- 1.4 mM for Asp (mutant E14A); Escherichia coli [Kang 1997]
- 1.4 mM for aspartate (pH 7.5, 37°C); Plasmodium falciparum [Jayalakshmi 2002]
- 1.4 mM for aspartate (pH 7.7, 25°C, mutant T42A); Escherichia coli [Wang 1998]
- 1.4 mM for L-Asp (mutant enzyme C328D, in 30 mM sodium phosphate, pH 7.4 and at 25°C); Plasmodium falciparum [Mehrotra 2012]
- 1.47 mM for Asp (liver basic type M isozyme); Rattus norvegicus [Matsuda 1977]
- 1.5 mM for Asp; Schizosaccharomyces pombe [Stayton 1983]
- 1.6 mM for IMP (pH 7.7, 25°C, mutant N38D); Escherichia coli [Wang 1998]
- 1.65 mM for L-aspartate (pH 8.0, 25°C, recombinant enzyme); Saccharomyces cerevisiae [Lipps 1999]
- 1.7 mM for GTP (pH 7.7, 25°C, mutant T129A); Escherichia coli [Gorrell 2002]
- 1.7 mM for IMP; Saccharomyces cerevisiae [Ryzhova 1998]
- 1.73 mM for IMP (Asp, mutant K331R); Escherichia coli [Kang 1994a]
- 1.73 mM for IMP (mutant R143L); Escherichia coli [Moe 1996]
- 1.73 mM for L-Asp (mutant enzyme C368D/C368D, in 30 mM sodium phosphate, pH 7.4 and at 25°C); Plasmodium falciparum [Mehrotra 2012]
- 1.8 mM for L-aspartate (pH 7.5); Plasmodium falciparum [Raman 2004]
- 1.9 mM for L-Asp (mutant enzyme C328S, in 30 mM sodium phosphate, pH 7.4 and at 25°C); Plasmodium falciparum [Mehrotra 2012]
- 1.9 mM for L-Asp (wild type enzyme, in 30 mM sodium phosphate, pH 7.4 and at 25°C); Plasmodium falciparum [Mehrotra 2012]
- 1.95 mM for Asp (mutant H41N); Escherichia coli [Kang 1997]
- 110 mM for hydroxylamine (pH 7.7, 25°C, mutant V273N); Escherichia coli [Gorrell 2002]
- 140 mM for hydroxylamine (pH 7.7, 25°C, mutant V273T); Escherichia coli [Gorrell 2002]
- 17.3 mM for ITP (wild-type); Escherichia coli [Kang 1994b]
- 2 mM for aspartate (pH 7.7, 25°C, mutant H41N); Escherichia coli [Wang 1998]
- 2.06 mM for UTP (wild-type); Escherichia coli [Kang 1994b]
- 2.554 mM for IMP (mutant R155L, pH 7.0, 25°C); Plasmodium falciparum [Mehrotra 2010]
- 2.6 mM for aspartate (pH 7.7, 25°C, mutant N38D); Escherichia coli [Wang 1998]
- 2.87 mM for ITP (mutant D333E); Escherichia coli [Kang 1994b]
- 230 mM for hydroxylamine (pH 7.7, 25°C, wild-type); Escherichia coli [Gorrell 2002]
- 255 mM for hydroxylamine (pH 7.7, 25°C, mutant V273A); Escherichia coli [Gorrell 2002]
- 3.29 mM for ITP (mutant D333N); Escherichia coli [Kang 1994b]
- 3.3 mM for L-Asp (mutant enzyme C368S, in 30 mM sodium phosphate, pH 7.4 and at 25°C); Plasmodium falciparum [Mehrotra 2012]
- 3.4 mM for L-aspartate (pH 7.7, 25°C, mutant V273T); Escherichia coli [Gorrell 2002]
- 3.41 mM for UTP (mutant D333Q); Escherichia coli [Kang 1994b]
- 3.8 mM for IMP (pH 5.6, 25°C, mutant N38D); Escherichia coli [Wang 1998]
- 4.38 mM for UTP (mutant D333E); Escherichia coli [Kang 1994b]
- 5.4 mM for Asp (mutant K331L); Escherichia coli [Kang 1994a]
- 6.2 mM for L-aspartate (pH 7.7, 25°C, mutant T300A); Escherichia coli [Gorrell 2002]
- 6.7 mM for L-aspartate; Saccharomyces cerevisiae [Ryzhova 1998]
- 7 mM for L-aspartate (pH 7.7, 25°C, mutant V273A); Escherichia coli [Gorrell 2002]
- 9 mM for L-aspartate (pH 7.7, 25°C, mutant V273N); Escherichia coli [Gorrell 2002]
- 91 mM for hydroxylamine (pH 7.7, 25°C, mutant T301A); Escherichia coli [Gorrell 2002]

kcat:
- 0.0038 s-1 for IMP (mutant R155A, pH 7.0, 25°C); Plasmodium falciparum [Mehrotra 2010]
- 0.0048 s-1 for GTP (pH 7.7, 25°C, mutant N38A); Escherichia coli [Wang 1998]
- 0.0095 s-1 for GTP (pH 7.7, 25°C, mutant H41N); Escherichia coli [Wang 1998]
- 0.01 s-1 for IMP (mutant R155L, pH 7.0, 25°C); Plasmodium falciparum [Mehrotra 2010]
- 0.0134 s-1 for GTP (pH 7.7, 25°C, mutant N38D); Escherichia coli [Wang 1998]
- 0.034 s-1 for GTP (pH 7.7, 25°C, mutant N38E); Escherichia coli [Wang 1998]
- 0.049 s-1 for GTP (pH 7.7, 25°C, mutant D21A); Escherichia coli [Wang 1998]
- 0.05 s-1 for GTP (pH 7.7, 25°C, mutant V273N); Escherichia coli [Gorrell 2002]
- 0.08 s-1 for hydroxylamine (pH 7.7, 25°C, mutant V273T); Escherichia coli [Gorrell 2002]
- 0.096 s-1 for GTP (pH 5.6, 25°C, wild-type); Escherichia coli [Wang 1998]
- 0.1 s-1 for GTP (pH 7.7, 25°C, mutant R419L); Escherichia coli [Wang 1998]
- 0.112 s-1 for IMP (mutant R155K, pH 7.0, 25°C); Plasmodium falciparum [Mehrotra 2010]
- 0.171 s-1 for GTP (pH 5.6, 25°C, mutant N38D); Escherichia coli [Wang 1998]
- 0.21 s-1 for hydroxylamine (pH 7.7, 25°C, mutant V273A); Escherichia coli [Gorrell 2002]
- 0.24 s-1 for hydroxylamine (pH 7.7, 25°C, mutant T301A); Escherichia coli [Gorrell 2002]
- 0.29 s-1 for hydroxylamine (pH 7.7, 25°C, mutant V273N); Escherichia coli [Gorrell 2002]
- 0.32 s-1 for IMP (mutant N429V, pH 7.0, 37°C); Plasmodium falciparum [Mehrotra 2010]
- 0.42 s-1 for GTP (pH 7.7, 25°C, mutant T129A); Escherichia coli [Gorrell 2002]
- 0.45 s-1 for GTP (pH 6.0, 70°C); Methanocaldococcus jannaschii [Mehrotra 2007]
- 0.45 s-1 for IMP (pH 6.0, 70°C); Methanocaldococcus jannaschii [Mehrotra 2007]
- 0.45 s-1 for L-aspartate (pH 6.0, 70°C); Methanocaldococcus jannaschii [Mehrotra 2007]
- 0.46 s-1 for GTP (pH 7.7, 25°C, mutant T128A); Escherichia coli [Gorrell 2002]
- 0.47 s-1 for GTP (pH 7.7, 30°C); Bacillus subtilis [Nomura 2014]
- 0.5 s-1 for hydroxylamine (pH 7.7, 25°C, wild-type); Escherichia coli [Gorrell 2002]
- 0.6 s-1 for GTP (isoform AdSS2, pH 7.7, 30°C); Oryza sativa [Nomura 2014]
- 0.62 s-1 for IMP (mutant enzyme C328S/C368S, in 30 mM sodium phosphate, pH 7.4 and at 25°C); Plasmodium falciparum [Mehrotra 2012]
- 0.64 s-1 for GTP (pH 7.7, 25°C, mutant T300A); Escherichia coli [Gorrell 2002]
- 0.64 s-1 for GTP (pH 7.7, 30°C); Escherichia coli [Nomura 2014]
- 0.7 s-1 for IMP (mutant enzyme C368D/C368D, in 30 mM sodium phosphate, pH 7.4 and at 25°C); Plasmodium falciparum [Mehrotra 2012]
- 0.84 s-1 for IMP (mutant enzyme C328S, in 30 mM sodium phosphate, pH 7.4 and at 25°C); Plasmodium falciparum [Mehrotra 2012]
- 0.89 s-1 for GTP (pH 7.7, 25°C, mutant T42A); Escherichia coli [Wang 1998]
- 0.96 s-1 for 2'-dIMP (22°C); Escherichia coli [Iancu 2006]
- 0.96 s-1 for GTP (22°C, cosubstrate: 2'-dIMP); Escherichia coli [Iancu 2006]
- 0.96 s-1 for L-Asp (22°C, cosubstrate: 2'-dIMP); Escherichia coli [Iancu 2006]
- 0.98 s-1 for GTP (isoform AdSS1, pH 7.7, 30°C); Oryza sativa [Nomura 2014]
- 1 s-1 for GTP (22°C, cosubstrate: IMP); Escherichia coli [Iancu 2006]
- 1 s-1 for GTP (pH 7.7, 25°C, mutant V273A); Escherichia coli [Gorrell 2002]
- 1 s-1 for GTP (pH 7.7, 25°C, wild-type); Escherichia coli [Wang 1998, Gorrell 2002]
- 1 s-1 for IMP (22°C); Escherichia coli [Iancu 2006]
- 1 s-1 for IMP (mutant enzyme C368S, in 30 mM sodium phosphate, pH 7.4 and at 25°C); Plasmodium falciparum [Mehrotra 2012]
- 1 s-1 for IMP (wild-type, pH 7.0, 25°C); Plasmodium falciparum [Mehrotra 2010]
- 1 s-1 for L-Asp (22°C, cosubstrate: IMP); Escherichia coli [Iancu 2006]
- 1.09 s-1 for IMP (mutant K62L, pH 7.0, 37°C); Plasmodium falciparum [Mehrotra 2010]
- 1.1 s-1 for GTP (pH 7.5); Plasmodium falciparum [Raman 2004]
- 1.1 s-1 for IMP (pH 7.5); Plasmodium falciparum [Raman 2004]
- 1.1 s-1 for IMP (wild type enzyme, in 30 mM sodium phosphate, pH 7.4 and at 25°C); Plasmodium falciparum [Mehrotra 2012]
- 1.1 s-1 for L-aspartate (pH 7.5); Plasmodium falciparum [Raman 2004]
- 1.4 s-1 for GTP; Escherichia coli [Honzatko 1999a]
- 1.44 s-1 for IMP (wild-type, pH 7.0, 37°C); Plasmodium falciparum [Mehrotra 2010]
- 1.59 s-1 for GTP (pH 7.8, 25°C, wild-type); Escherichia coli [Wang 1998]
- 1.7 s-1 for IMP (mutant enzyme C328D, in 30 mM sodium phosphate, pH 7.4 and at 25°C); Plasmodium falciparum [Mehrotra 2012]
- 1.72 s-1 for IMP (mutant T307V, pH 7.0, 37°C); Plasmodium falciparum [Mehrotra 2010]
- 1.99 s-1 for GTP (pH 7.7, 25°C, mutant V273T); Escherichia coli [Gorrell 2002]
- 2.94 s-1 for GTP (pH 7.7, 25°C, mutant V273T); Escherichia coli [Gorrell 2002]
- 2.94 s-1 for GTP (pH 7.8, 25°C, wild-type); Escherichia coli [Wang 1998]
- 3.3 s-1 for GTP (pH 7.7, 25°C, mutant T300V); Escherichia coli [Gorrell 2002]
- 3.9 s-1 for GTP (pH 6.7, 22°C, AdSS1-Tr); Mus musculus [Borza 2003]
- 4 s-1 for GTP (pH 6.7, 22°C, AdSS2-Tr); Mus musculus [Borza 2003]
- 4.2 s-1 for GTP (pH 6.0, 70°C); Methanocaldococcus jannaschii [Mehrotra 2007]
- 4.2 s-1 for GTP (pH 6.7, 22°C, AdSS2); Mus musculus [Borza 2003]
- 4.2 s-1 for IMP (pH 6.0, 70°C); Methanocaldococcus jannaschii [Mehrotra 2007]
- 4.2 s-1 for L-aspartate (pH 6.0, 70°C); Methanocaldococcus jannaschii [Mehrotra 2007]
- 5.4 s-1 for GTP (pH 6.7, 22°C, AdSS1); Mus musculus [Borza 2003]
- 5.5 s-1 for 2'-dIMP (22°C); Mus musculus [Iancu 2006]
- 5.5 s-1 for GTP (22°C, cosubstrate: 2'-dIMP); Mus musculus [Iancu 2006]
- 5.5 s-1 for L-Asp (22°C, cosubstrate: 2'-dIMP); Mus musculus [Iancu 2006]
- 6.08 s-1 for GTP (pH 7.7, 25°C, mutant T300A); Escherichia coli [Gorrell 2002]
- 6.08 s-1 for GTP (pH 7.7, 25°C, mutant T42A); Escherichia coli [Wang 1998]

References:
[Bass 1987] Bass, M.B.; Fromm, H.J.; Stayton, M.M. Overproduction, purification, and characterization of adenylosuccinate synthetase from Escherichia coli (1987), Arch. Biochem. Biophys., 256, 335-342.
[Jahngen 1984] Jahngen, E.G.E.; Rossomando, E.F. Adenylosuccinate synthetase from Dictyostelium discoideum: effects of hadacidin analogs and binding of [14C]hadacidin (1984), Arch. Biochem. Biophys., 229, 145-154.
[Stayton 1983] Stayton, M.M.; Rudolph, F.B.; Fromm, H.J. Regulation, genetics, and properties of adenylosuccinate synthetase (1983), Curr. Top. Cell. Regul., 22, 103-141.
[Matsuda 1980] Matsuda, Y.; Shimura, K.; Shiraki, H.; Nakagawa, H. Purification and properties of adenylosuccinate synthetase from Yoshida sarcoma ascites tumor cells (1980), Biochim. Biophys. Acta, 616, 340-350.
[Spector 1979] Spector, T.; Jones, T.E.; Elion, G.B. Specificity of adenylosuccinate synthetase and adenylosuccinate lyase from Leishmania donovani. Selective amination of an antiprotozoal agent (1979), J. Biol. Chem., 254, 8422-8426.
[Matsuda 1977] Matsuda, Y.; Ogawa, H.; Fukutome, S.; Shiraki, H.; Nakagawa, H. Adenylosuccinate synthetase in rat liver: the existence of two types and their regulatory roles (1977), Biochem. Biophys. Res. Commun., 78, 766-771.
[Ogawa 1977] Ogawa, H.; Shiraki, H.; Matsuda, Y.; Kakiuchi, K.; Nakagawa, H. Purification, crystallization, and properties of adenylosuccinate synthetase from rat skeletal muscle (1977), J. Biochem., 81, 859-869.
[Spector 1976] Spector, T.; Miller, R.L. Mammalian adenylosuccinate synthetase. Nucleotide monophosphate substrates and inhibitors (1976), Biochim. Biophys. Acta, 445, 509-517.
[Van der Weyden 1974] Van der Weyden, M.B.; Kelly, W.N. Human adenylosuccinate synthetase. Partial purification, kinetic and regulatory properties of the enzyme from placenta (1974), J. Biol. Chem., 249, 7282-7289.
[Muirhead 1974] Muirhead, K.M.; Bishop, S.H. Purification of adenylosuccinate synthetase from rabbit skeletal muscle (1974), J. Biol. Chem., 249, 459-464.
[Wiesmuller 1991] Wiesmuller, L.; Wittbrodt, J.; Noegel, A.A.; Schleicher, M. Purification and cDNA-derived sequence of adenylosuccinate synthetase from Dictyostelium discoideum (1991), J. Biol. Chem., 266, 2480-2485.
[Moe 1996] Moe, O.A.; Baker-Malcolm, J.F.; Wang, W.; Kang, C.; Fromm, H.J.; Colman, R.F. Involvement of arginine 143 in nucleotide substrate binding at the active site of adenylosuccinate synthetase from Escherichia coli (1996), Biochemistry, 35, 9024-9033.
[Kang 1994a] Kang, C.; Fromm, H.J. Characterization of the putative GTP-binding site residues of Escherichia coli adenylosuccinate synthetase by site-directed mutagenesis (1994), Arch. Biochem. Biophys., 310, 475-480.
[Poland 1996b] Poland, B.W.; Lee, S.F.; Subramanian, M.V.; Siehl, D.L.; Anderson, R.J.; Fromm, H.J.; Honzatko, R.B. Refined crystal structure of adenylsuccinate synthetase from Escherichia coli complexed with hydantocidin 5'-phosphate, GDP, HPO42-, Mg2+, and hadacidin (1996), Biochemistry, 35, 15753-15759.
[Kang 1997] Kang, C.; Sun, N.; Poland, B.W.; Gorrell, A.; Honzatko, R.B.; Fromm, H.J. Residues essential for catalysis and stability of the active site of Escherichia coli adenylosuccinate synthetase as revealed by directed mutation and kinetics (1997), J. Biol. Chem., 272, 11881-11885.
[Dong 1991] Dong, Q.; Liu, F.; Myers, A.M.; Fromm, H.J. Evidence for an arginine residue as the substrate binding site of Escherichia coli adenylosuccinate synthetase as studied by chemical modification and site-directed mutagenesis (1991), J. Biol. Chem., 266, 12228-12233.
[Kang 1994b] Kang, C.; Sun, N.; Honzatko, R.B.; Fromm, H.J. Replacement of Asp333 with Asn by site-directed mutagenesis changes the substrate specificity of Escherichia coli adenylosuccinate synthetase from guanosine 5'-triphosphate to xanthosine 5'-triphosphate (1994), J. Biol. Chem., 269, 24046-24049.
[Wang 1995] Wang, W.; Poland, B.W.; Honzatko, R.B.; Fromm, H.J. Identification of arginine residues in the putative L-aspartate binding site of Escherichia coli adenylosuccinate synthetase (1995), J. Biol. Chem., 270, 13160-13168.
[Kang 1995] Kang, C.; Fromm, H.J. Identification of a essential second metal ion in the reaction mechanism of Escherichia coli adenylosuccinate synthetase (1995), J. Biol. Chem., 270, 15539-15544.
[Wang 1997b] Wang, W.; Hou, Z.; Honzatko, R.B.; Fromm, H.J. Relationship of the conserved residues in the IMP binding site to substrate recognition and catalysis in Escherichia coli adenylosuccinate synthetase (1997), J. Biol. Chem., 272, 16911-16916.
[Walters 1997] Walters, E.W.; Lee, S.F.; Niderman, T.; Bernasconi, P.; Subramanian, M.V.; Siehl, D.L. Adenylosuccinate synthetase from maize. Purification, properties, and mechanism of inhibition by 5'-phosphohydantocidin (1997), Plant Physiol., 114, 549-555.
[Honzatko 1999a] Honzatko, R.B.; Stayton, M.M.; Fromm, H.J. Adenylosuccinate synthetase: Recent developments (1999), Adv. Enzymol. Relat. Areas Mol. Biol., 73, 57-102.
[Lipps 1999] Lipps, G.; Krauss, G. Adenylosuccinate synthase from Saccharomyces cerevisiae: homologous overexpression, purification and characterization of the recombinant protein (1999), Biochem. J., 341, 537-543.
[Ryzhova 1998] Ryzhova, T.A.; Andreichuk, Y.V.; Domkin, V.D. Adenylosuccinate synthetase of the yeast Saccharomyces cerevisiae: purification and properties (1998), Biochemistry, 63, 650-656.
[Wang 1998] Wang, W.; Gorrell, A.; Hou, Z.; Honzatko, R.B.; Fromm, H.J. Ambiguities in mapping the active site of a conformationally dynamic enzyme by directed mutation. Role of dynamics in structure-function correlations in Escherichia coli adenylosuccinate synthetase (1998), J. Biol. Chem., 273, 16000-16004.
[Iancu 2001] Iancu, C.V.; Borza, T.; Choe, J.Y.; Fromm, H.J.; Honzatko, R.B. Recombinant mouse muscle adenylosuccinate synthetase: overexpression, kinetics, and crystal structure (2001), J. Biol. Chem., 276, 42146-42152.
[Gorrell 2002] Gorrell, A.; Wang, W.; Underbakke, E.; Hou, Z.; Honzatko, R.B.; Fromm, H.J. Determinants of L-L-aspartate and IMP recognition in Escherichia coli adenylosuccinate synthetase (2002), J. Biol. Chem., 277, 8817-8821.
[Borza 2003] Borza, T.; Iancu, C.V.; Pike, E.; Honzatko, R.B.; Fromm, H.J. Variations in the response of mouse isozymes of adenylosuccinate synthetase to inhibitors of physiological relevance (2003), J. Biol. Chem., 278, 6673-6679.
[Jayalakshmi 2002] Jayalakshmi, R.; Sumathy, K.; Balaram, H. Purification and characterization of recombinant Plasmodium falciparum adenylosuccinate synthetase expressed in Escherichia coli (2002), Protein Expr. Purif., 25, 65-72.
[Raman 2004] Raman, J.; Mehrotra, S.; Anand, R.P.; Balaram, H. Unique kinetic mechanism of Plasmodium falciparum adenylosuccinate synthetase (2004), Mol. Biochem. Parasitol., 138, 1-8.
[Iancu 2006] Iancu, C.V.; Zhou, Y.; Borza, T.; Fromm, H.J.; Honzatko, R.B. Cavitation as a mechanism of substrate discrimination by adenylosuccinate synthetases (2006), Biochemistry, 45, 11703-11711.
[Mehrotra 2010] Mehrotra, S.; Mylarappa, B.N.; Iyengar, P.; Balaram, H. Studies on active site mutants of P. falciparum adenylosuccinate synthetase: insights into enzyme catalysis and activation (2010), Biochim. Biophys. Acta, 1804, 1996-2002.
[Mehrotra 2007] Mehrotra, S.; Balaram, H. Kinetic characterization of adenylosuccinate synthetase from the thermophilic archaea Methanocaldococcus jannaschii (2007), Biochemistry, 46, 12821-12832.
[Mehrotra 2012] Mehrotra, S.; B Ningappa, M.; Raman, J.; Anand, R.P.; Balaram, H. Mutational analysis of cysteine 328 and cysteine 368 at the interface of Plasmodium falciparum adenylosuccinate synthetase (2012), Biochim. Biophys. Acta, 1824, 589-597.
[Nomura 2014] Nomura, Y.; Nozawa, A.; Tozawa, Y. Biochemical analyses of ppGpp effect on adenylosuccinate synthetases, key enzymes in purine biosynthesis in rice (2014), Biosci. Biotechnol. Biochem., 78, 1022-1025 .